Curated chemical-gene interactions, Comparative Toxicogenomics Database
Organism: Homo sapiens

The compound results in decreased expression of mRNA:
- CYP11A1, STAR (PMID 18490834)

The compound results in decreased expression of protein:
- STAR (PMID 18490834)

Effects on cell and tissue processes:
- [shuanghuang shengbai affects cholesterol metabolic process] which affects the abundance of the compound, in Lung, Cell Line, Tumor, Serum (PMID 36933457)

Compound: cholesteryl sulfate (MeSH C007045)
